5-chlorocarbonyl-4-hydroxy-penta-2,4-dienate (cpd22835) in ModelSEED biochemistry

formula C6H4ClO4, charge -1, mass 176.0; SMILES O=C([O-])/C=C\C(O)=C/C(=O)Cl; InChIKey IXBJPYLKCPOFEX-BXTBVDPRSA-M

Synonyms: 5-chlorocarbonyl-4-hydroxy-penta-2,4-dienoate

MetaCyc CPD-10821; ChEBI 140625

Formed in:
- O2 + Chloroquinol => H+ + 5-chlorocarbonyl-4-hydroxy-penta-2,4-dienate (rxn20044)
Consumed in:
- H2O + 5-chlorocarbonyl-4-hydroxy-penta-2,4-dienate => 2 H+ + Cl- + Maleylacetate (rxn20842)